MetaCyc pathway: superpathway of ubiquinol-6 biosynthesis (eukaryotic)

18 reactions in ModelSEED biochemistry, ordered through shared intermediates.

1. rxn03894 | R05616 | 4-Hydroxybenzoate + all-trans-Hexaprenyl diphosphate => PPi + 3-Hexaprenyl-4-hydroxybenzoate | EC 2.5.1.-, 2.5.1.39
2. rxn26747 | RXN3O-58.c | NADPH + O2 + H+ + 3-Hexaprenyl-4-hydroxybenzoate => H2O + NADP + 3-Hexaprenyl-4,5-dihydroxybenzoate | EC 1.14.13.-
3. rxn03224 | S-adenosyl-L-methionine:3-hexaprenyl-4,5-dihydroxylate O-methyltransferase | S-Adenosyl-L-methionine + 3-Hexaprenyl-4,5-dihydroxybenzoate <=> S-Adenosyl-homocysteine + H+ + 3-Hexaprenyl-4-hydroxy-5-methoxybenzoate | EC 2.1.1.114
4. rxn04680 | R06866 | H+ + 3-Hexaprenyl-4-hydroxy-5-methoxybenzoate => CO2 + 2-Hexaprenyl-6-methoxyphenol | EC 4.1.1.-
5. rxn26734 | RXN3O-12.c | NADPH + O2 + H+ + 2-Hexaprenyl-6-methoxyphenol => H2O + NADP + 2-methoxy-6-all trans-hexaprenyl-2-methoxy-1,4-benzoquinol | EC 1.14.13.-
6. rxn22108 | RXN3O-54.c | S-Adenosyl-L-methionine + 2-methoxy-6-all trans-hexaprenyl-2-methoxy-1,4-benzoquinol <=> S-Adenosyl-homocysteine + H+ + 2-hexaprenyl-3-methyl-6-methoxy-1,4-benzoquinol | EC 2.1.1.201
7. rxn26751 | RXN3O-75.c | O2 + 2-hexaprenyl-3-methyl-6-methoxy-1,4-benzoquinol + Donor-H2 <=> H2O + 2-hexaprenyl-3-methyl-5-hydroxy-6-methoxy-1,4-benzoquinol + Acceptor | EC 1.14.-.-
8. rxn26731 | 3-demethylubiquinol-6 3-O-methyltransferase | S-Adenosyl-L-methionine + 2-hexaprenyl-3-methyl-5-hydroxy-6-methoxy-1,4-benzoquinol <=> S-Adenosyl-homocysteine + H+ + Ubiquinol-6 | EC 2.1.1.64
9. rxn09574 | RXN-9003.m | 4-Hydroxybenzoate + Farnesylfarnesylgeraniol <=> PPi + 3-Octaprenyl-4-hydroxybenzoate (5 repeating units) | EC 2.5.1.39
10. rxn41829 | p-aminobenzoate:hexaprenyldiphosphate heaxaprenyltransferase | ABEE + all-trans-Hexaprenyl diphosphate => PPi + 3-hexaprenyl-4-aminobenzoate
11. rxn45021 | unnamed reaction | O2 + 2 H+ + 2 Reduced-ferredoxins + 3-hexaprenyl-4-aminobenzoate <=> H2O + 2 Oxidized-ferredoxins + 3-hexaprenyl-4-amino-5-hydroxybenzoate | EC 1.14.15.M57
12. rxn48226 | unnamed reaction | S-Adenosyl-L-methionine + 3-hexaprenyl-4-amino-5-hydroxybenzoate <=> S-Adenosyl-homocysteine + H+ + 3-hexaprenyl-4-amino-5-methoxybenzoate
13. rxn41359 | 3-hexaprenyl-4-amino-5-methoxybenzoate decarboxylase | H+ + 3-hexaprenyl-4-amino-5-methoxybenzoate => CO2 + 2-hexaprenyl-6-methoxyaminobenzene
14. rxn42605 | 2-hexaprenyl-6-nethoxyaminobenzene hydroxylase | NADPH + O2 + H+ + 2-hexaprenyl-6-methoxyaminobenzene => H2O + NADP + 2-demethyl-4-amino-demethoxy-Q6H2
15. rxn40997 | unnamed reaction | O2 + 5 H+ + 4 Reduced-ferredoxins + 2-demethyl-4-amino-demethoxy-Q6H2 <=> H2O + NH3 + 2-methoxy-6-all trans-hexaprenyl-2-methoxy-1,4-benzoquinol + 4 Oxidized-ferredoxins | EC 1.14.15.-
16. rxn41750 | unnamed reaction | O2 + 5 H+ + 4 Reduced-ferredoxins + 2-hexaprenyl-3-methyl-6-methoxyaminophenol <=> H2O + NH3 + 2-hexaprenyl-3-methyl-6-methoxy-1,4-benzoquinol + 4 Oxidized-ferredoxins
17. rxn42189 | unnamed reaction | O2 + 2 H+ + 3-Hexaprenyl-4-hydroxybenzoate + 2 Reduced-ferredoxins <=> H2O + 3-Hexaprenyl-4,5-dihydroxybenzoate + 2 Oxidized-ferredoxins | EC 1.14.15.M7
18. rxn45946 | unnamed reaction | S-Adenosyl-L-methionine + 2-demethyl-4-amino-demethoxy-Q6H2 <=> S-Adenosyl-homocysteine + H+ + 2-hexaprenyl-3-methyl-6-methoxyaminophenol

Classes: Ubiquinol Biosynthesis; Quinol and Quinone Biosynthesis; Cofactor, Prosthetic Group, Electron Carrier, and Vitamin Biosynthesis

Contains: ubiquinol-6 biosynthesis from 4-aminobenzoate (yeast); ubiquinol-6 biosynthesis from 4-hydroxybenzoate (eukaryotic)